Organism: Homo sapiens
Source: OmniPath curated transcription factor targets

Targets, with the resources that list them (2):
- TCF3 (transcription factor 3): CollecTRI, ExTRI, TRRUST; PMID 20191379, 24492847
- VEGFA (vascular endothelial growth factor A): CollecTRI, TRRUST; PMID 16926250

Transcription factor: ID3 (inhibitor of DNA binding 3)
